Type: protein
Organism: Homo sapiens

Curated causal relations that act on it:
- Substance P (small molecule) up-regulates the activity of [this protein] by chemical activation.
  Evidence (PMID 31160049; Homo sapiens, HEK-293A cell; Ligand-GPCR dataset): Here we systematically quantified ligand-induced interactions between 148 GPCRs and all 11 unique G alpha subunit C-termini. For each receptor, we probed chimeric G alpha subunit activation via a transforming growth factor-alpha (TGF alpha) shedding response in HEK293 cells lacking endogenous Gq/11- and G12/13- signaling.   We defined positive coupling if any member of the subfamily scored LogRAi ≥ -1 and negative coupling if all of the members scored LogRAi < -1 (Figure 3A-B). ROC analysis gives AUC = 0.78 (Figure S4A) when considering high-confidence known coupling data and suggested a threshold of LogRAi ≥ -1.0 for defining true couplings.   The score associated to this interaction has a LogRAi ≥ -1.0.

Regulated entity: TACR1
Identifier: P25103
Protein name: Substance-P receptor